Pathway: glycolysis
Organism: Azoarcus olearius

Class: Carbohydrate degradation

Sub-pathway: D-glyceraldehyde 3-phosphate from glycerone phosphate
Step 1 of 1: Triosephosphate isomerase, gene tpiA (azo1394), UniProt A1K5A6, EC 5.3.1.1
  D-glyceraldehyde 3-phosphate = dihydroxyacetone phosphate [RHEA:18585]
  Location: Cytoplasm
  Evidence for the pathway: by sequence model

Sub-pathway: pyruvate from D-glyceraldehyde 3-phosphate
Step 2 of 5: Phosphoglycerate kinase, gene pgk (azo2839), UniProt A1K9F0, EC 2.7.2.3
  (2R)-3-phosphoglycerate + ATP = (2R)-3-phospho-glyceroyl phosphate + ADP [RHEA:14801]
  Location: Cytoplasm
  Evidence for the pathway: by sequence model
Step 3 of 5: 2,3-bisphosphoglycerate-dependent phosphoglycerate mutase, gene gpmA (azo2808), UniProt A1K9B9, EC 5.4.2.11
  (2R)-2-phosphoglycerate = (2R)-3-phosphoglycerate [RHEA:15901]
  Evidence for the pathway: by sequence model
Step 4 of 5: Enolase, gene eno (azo2144), UniProt A1K7F6, EC 4.2.1.11
  (2R)-2-phosphoglycerate = phosphoenolpyruvate + H2O [RHEA:10164]
  Cofactors: Mg(2+)
  Location: Cytoplasm. Secreted. Cell surface
  Evidence for the pathway: by sequence model
